methyl arachidic acid (cpd15970) in ModelSEED biochemistry

formula C21H41O2, charge -1, mass 325.0

BiGG marach

Formed in:
- 2 NADPH + 3 H+ + D-methylmalonyl-CoA + ocdca <=> H2O + 2 NADP + CoA + CO2 + methyl arachidic acid (rxn10689)
Consumed in:
- 2 NADPH + 3 H+ + D-methylmalonyl-CoA + methyl arachidic acid <=> H2O + 2 NADP + CoA + CO2 + di-methyl behenic acid (rxn10722)